4-(2-Amino-5-hydroxyphenyl)-2,4-dioxobutanoate (cpd03363) in ModelSEED biochemistry

formula C10H8NO5, charge -1, mass 222.0; SMILES Nc1ccc(O)cc1C(=O)CC(=O)C(=O)[O-]; InChIKey MISPYSDHCLFNAO-UHFFFAOYSA-M

KEGG C05652

Formed in:
- 2-Oxoglutarate + 5-Hydroxykynurenine <=> 4-(2-Amino-5-hydroxyphenyl)-2,4-dioxobutanoate + Amino acid (rxn06810, EC 2.6.1.27)
- 5-Hydroxykynurenine + 2-Oxo acid <=> 4-(2-Amino-5-hydroxyphenyl)-2,4-dioxobutanoate + Amino acid (rxn11632, EC 2.6.1.-)
Consumed in:
- 4-(2-Amino-5-hydroxyphenyl)-2,4-dioxobutanoate => H2O + 6-Hydroxykynurenate (rxn03363)